# CNOT3
Type: protein
Organism: Homo sapiens
Identifier: O75175
Protein name: CCR4-NOT transcription complex subunit 3

Targets:
- CNOT3 acts, with unknown effect, on CAND2 by binding. PMID 12207886
- CNOT3 is a component of CCR4-NOT complex (complex). PMID 19558367
- CNOT3 represses the expression of TNFRSF11A by transcriptional regulation. PMID 24550297